Pathway figure: Graphical summary During sex determination in the male embryo, the expression of numerous cytokines at specific times and spaces act together to regulate the lineage differentiation of Sertoli cells
Paper: Unveiling the roles of Sertoli cells lineage differentiation in reproductive development and disorders: a review. Yang Gao, et al. Front Endocrinol (Lausanne). 2024;15(NA). PMC11063913, F5
Text mining of the figure suggests these Homo sapiens genes: GATA4, AMH, WT1, SF1, SRY, FGF9, SOX9, DMRT1, PGC

Caption: Graphical summary During sex determination in the male embryo, the expression of numerous cytokines at specific times and spaces act together to regulate the lineage differentiation of Sertoli cells. GATA4 ensures the transition of PGCs to meiotic germ cells by promoting the formation of germinal ridges. WT1 influences the polarity of Sertoli cells through the regulation of the non-canonical WNT pathway, which promotes the lineage differentiation of Sertoli cells. SF1 participates in mammalian sex determination through the activation of the promoter of AMH. SOX9 maintains its expression in Sertoli cells through three pathways mediated by SF1, FGF9/FGFR2, and PGDS/PGD2, respectively, thus ensuring that a sufficient number of Sertoli cells are available to induce testicular development. GATA4, GATA binding protein 4; PGCs, primordial germ cells; SF1, steroidogenic factor-1; AMH, anti-Müllerian hormone; SOX9, sex-determining region Y-box 9; FGF9, fibroblast growth factor 9; PGD2, prostaglandin D2; PTGDS, prostaglandin D synthase
